Ortholog: a disintegrin and metalloproteinase with thrombospondin motifs 10
KEGG ortholog K08625
Symbol: ADAMTS10
EC: 3.4.24.-

Diseases:
Weill-Marchesani syndrome (H00673)

Functional classification:
KEGG Orthology (KO) > Brite Hierarchies > Protein families: metabolism > Peptidases and inhibitors
Peptidases and inhibitors > Metallo peptidases > Family M12: astacin/adamalysin family

Genes in model organisms:
Homo sapiens (human): ADAMTS10
Mus musculus (house mouse): Adamts10
Rattus norvegicus (rat): Adamts10
Danio rerio (zebrafish): adamts10

References:
Kutz WE et al. ADAMTS10 protein interacts with fibrillin-1 and promotes its deposition in extracellular matrix of cultured fibroblasts. J Biol Chem 286:17156-67 (2011) doi:10.1074/jbc.M111.231571
